ITGA6-ITGB4-LAMA5 complex
Homo sapiens, CORUM

Synonyms: integrin complex
Functions: cell adhesion
Cell line: epithelium, skin
Purification: coimmunoprecipitation
Reference: PMID 7556090

Subunits (3):
- LAMA5 (laminin subunit alpha 5): Laminin subunit alpha-5
- ITGB4 (integrin subunit beta 4): Integrin beta-4
- ITGA6 (integrin subunit alpha 6): Integrin alpha-6
